MNXR104518: Sulfolipid 2'-O-acyltransferase (2'-18:3(5,9,12,15)/18:1(11Z)/16:0)

Reaction: Coniferonyl-coa + Sulfoquinovosyldiacylglycerol (1-(11Z)-octadecenoyl,2-hexadecanoyl, 18:1(11Z)/16:0) = 2'-O-all-cis-5,9,12,15-octadecatetraenoyl-sulfoquinovosyldiacylglycerol (2'-18:4(5,9,12,15)/18:1(11Z)/16:0) + CoA
Not balanced or not checked.

The same reaction in each source database:
- BiGG SQDGATCA18111Z160 (Sulfolipid 2'-O-acyltransferase (2'-18:3(5,9,12,15)/18:1(11Z)/16:0)): Coenzyme A + 2'-O-all-cis-5,9,12,15-octadecatetraenoyl-sulfoquinovosyldiacylglycerol (2'-18:4(5,9,12,15)/18:1(11Z)/16:0) = Coniferonyl-coa + Sulfoquinovosyldiacylglycerol (1-(11Z)-octadecenoyl,2-hexadecanoyl, 18:1(11Z)/16:0)
- ModelSEED rxn35084 (sulfolipid 2'-O-acyltransferase (2'-18:3(5,9,12,15)/18:1(11Z)/16:0); R_SQDGATCA18111Z160): coniferonyl-coa + Sulfoquinovosyldiacylglycerol (1-(11Z)-octadecenoyl,2-hexadecanoyl, 18:1(11Z)/16:0) = CoA + 2'-O-all-cis-5,9,12,15-octadecatetraenoyl-sulfoquinovosyldiacylglycerol (2'-18:4(5,9,12,15)/18:1(11Z)/16:0)
